Organism: Saccharomyces cerevisiae S288C
EC: 1.5.1.39
Location: Cytoplasm. Nucleus
General function: Involved in FMN reductase activity
Specific function: Has several reductase activities that are NAD(P)H- dependent and involve FMN as a cofactor, ferricyanide being the best substrate for reduction. May be involved in ferric iron assimilation

Pathways:
Porphyrin and chlorophyll metabolism (ec00860)

Reactions:
NADH + Flavin Mononucleotide + hydron => NAD + FMNH2
Flavin Mononucleotide + NADPH + hydron => NADP + FMNH2

Metabolites:
Flavin Mononucleotide; NAD; NADH; NAD(+); NADPH; NADP; FMNH2; hydron

References:
PMID 9169871, PMID 17322287, PMID 11327734, PMID 14562095, PMID 14562106, PMID 15184374

Protein: NAD(P)H-dependent FMN reductase LOT6 (LOT6, YLR011W, UniProt Q07923); also called FMN reductase LOT6, Azoreductase LOT6, Low temperature response protein 6